2-(2-amino-3-methoxyphenyl)-4H-1-benzopyran-4-one
Bos taurus, Comparative Toxicogenomics Database, MeSH C093973

2-(2-amino-3-methoxyphenyl)-4H-1-benzopyran-4-one results in decreased phosphorylation of protein:
- MAPK1, MAPK3 (PMID 15817663)

2-(2-amino-3-methoxyphenyl)-4H-1-benzopyran-4-one results in decreased expression of mRNA:
- CYP17A1 (PMID 15817663)

2-(2-amino-3-methoxyphenyl)-4H-1-benzopyran-4-one affects the expression of protein:
- HMOX1 (PMID 19131585)

2-(2-amino-3-methoxyphenyl)-4H-1-benzopyran-4-one results in decreased activity of protein:
- MAP2K1 (PMID 15817663)

2-(2-amino-3-methoxyphenyl)-4H-1-benzopyran-4-one results in increased expression of mRNA:
- STAR (PMID 15817663)

Interactions in context:
- 2-(2-amino-3-methoxyphenyl)-4H-1-benzopyran-4-one inhibits the reaction [ALB protein results in increased expression of HSPA5 mRNA] (PMID 23994741)
- 2-(2-amino-3-methoxyphenyl)-4H-1-benzopyran-4-one inhibits the reaction [Dehydroepiandrosterone results in increased secretion of EDN1 protein] (PMID 16373398)
- 2-(2-amino-3-methoxyphenyl)-4H-1-benzopyran-4-one inhibits the reaction [Lipopolysaccharides results in increased secretion of IL6 protein] (PMID 22053092)
- 2-(2-amino-3-methoxyphenyl)-4H-1-benzopyran-4-one inhibits the reaction [4,4',4''-(4-propyl-((1)H)-pyrazole-1,3,5-triyl) tris-phenol results in increased phosphorylation of MAPK1 protein] (PMID 15615701)
- 2-(2-amino-3-methoxyphenyl)-4H-1-benzopyran-4-one inhibits the reaction [Dehydroepiandrosterone results in increased phosphorylation of MAPK1 protein] (PMID 16373398)
- 2-(2-amino-3-methoxyphenyl)-4H-1-benzopyran-4-one inhibits the reaction [Lipopolysaccharides results in increased phosphorylation of MAPK1 protein] (PMID 22053092)
- 2-(2-amino-3-methoxyphenyl)-4H-1-benzopyran-4-one inhibits the reaction [Resveratrol results in increased phosphorylation of and results in increased activity of MAPK1 protein] (PMID 15615701)
- 2-(2-amino-3-methoxyphenyl)-4H-1-benzopyran-4-one inhibits the reaction [4,4',4''-(4-propyl-((1)H)-pyrazole-1,3,5-triyl) tris-phenol results in increased phosphorylation of MAPK3 protein] (PMID 15615701)
- 2-(2-amino-3-methoxyphenyl)-4H-1-benzopyran-4-one inhibits the reaction [Dehydroepiandrosterone results in increased phosphorylation of MAPK3 protein] (PMID 16373398)
- 2-(2-amino-3-methoxyphenyl)-4H-1-benzopyran-4-one inhibits the reaction [Estradiol results in increased phosphorylation of and results in increased activity of MAPK3 protein] (PMID 15615701)
- 2-(2-amino-3-methoxyphenyl)-4H-1-benzopyran-4-one inhibits the reaction [Lipopolysaccharides results in increased phosphorylation of MAPK3 protein] (PMID 22053092)
- 2-(2-amino-3-methoxyphenyl)-4H-1-benzopyran-4-one inhibits the reaction [Resveratrol results in increased phosphorylation of and results in increased activity of MAPK3 protein] (PMID 15615701)
- 2-(2-amino-3-methoxyphenyl)-4H-1-benzopyran-4-one inhibits the reaction [Estradiol results in increased activity of NOS3 protein] (PMID 15615701)
- 2-(2-amino-3-methoxyphenyl)-4H-1-benzopyran-4-one inhibits the reaction [Resveratrol results in increased activity of NOS3 protein] (PMID 15615701)
- 2-(2-amino-3-methoxyphenyl)-4H-1-benzopyran-4-one inhibits the reaction [Acetylcholine results in increased phosphorylation of and results in increased activity of TH protein] (PMID 9288946)

Effects on cell and tissue processes:
- 2-(2-amino-3-methoxyphenyl)-4H-1-benzopyran-4-one inhibits the reaction [LY 117018 inhibits the reaction [Hydrogen Peroxide results in increased apoptotic process]], in Carotid Arteries, Endothelial Cells, Cells, Cultured (PMID 18541231)
